# FnrN/FixK/AadR regulon

Organism: Rhodopseudomonas palustris CGA009
Source: RegPrecise 3
Regulator type: Transcription factor
Regulation mode: repressor (activator)
Size: 74 genes in 28 operons
Method: comparative genomics reconstruction; positions are relative to the first gene's start codon

Regulated operons:
Operon hemC-bchI-bchD
  Sites: CTTTTGACCTTGCTCAATAT at -243 (score 4.5); GAATTGTCCGAGATCAACGA at -143 (score 4.4)
  hemC (RPA1505): Porphobilinogen deaminase (EC 2.5.1.61)
  bchI (RPA1506): Protoporphyrin IX Mg-chelatase subunit I (EC 6.6.1.1)
  bchD (RPA1507): Protoporphyrin IX Mg-chelatase subunit D (EC 6.6.1.1)
Operon aadR
  Site: ACCTTGATCTGTGTCAAGCT at -127 (score 5.2)
  aadR (RPA4234): Nitrogen fixation and oxygen response transcriptional regulator AadR, Crp family
Operon blr6062
  Site: AGCTTGACACAGATCAAGGT at -21 (score 5.2)
  blr6062 (RPA4235): Putative cytochrome C6 precursor
Operon ccoN-ccoO-ccoQ-ccoP-ccoG-ccoH-ccoI-ccoS
  Site: ATTTTGATTTCGATCAAACG at -79 (score 5.1)
  ccoN (RPA0019): Cytochrome c oxidase subunit CcoN (EC 1.9.3.1)
  ccoO (RPA0018): Cytochrome c oxidase subunit CcoO (EC 1.9.3.1)
  ccoQ (RPA0017): Cytochrome c oxidase subunit CcoQ (EC 1.9.3.1)
  ccoP (RPA0016): Cytochrome c oxidase subunit CcoP (EC 1.9.3.1)
  ccoG (RPA0015): Type cbb3 cytochrome oxidase biogenesis protein CcoG, involved in Cu oxidation
  ccoH (RPA0014): Type cbb3 cytochrome oxidase biogenesis protein CcoH
  ccoI (RPA0013): Type cbb3 cytochrome oxidase biogenesis protein CcoI; Copper-translocating P-type ATPase (EC 3.6.3.4)
  ccoS (RPA0012): Type cbb3 cytochrome oxidase biogenesis protein CcoS, involved in heme b insertion
Operon ompW
  Site: CATTTGATCCAGATCAAATC at -98 (score 5.6)
  ompW (RPA4502): Outer membrane protein W precursor
Operon cbbF-cbbP-cbbT1-cbbA-cbbM
  Site: CTTCTGATCTAAATCACGGC at -221 (score 4)
  cbbF (RPA4645): Fructose-1,6-bisphosphatase, type I (EC 3.1.3.11)
  cbbP (RPA4644): Phosphoribulokinase (EC 2.7.1.19)
  cbbT1 (RPA4643): Transketolase (EC 2.2.1.1)
  cbbA (RPA4642): Fructose-bisphosphate aldolase class II (EC 4.1.2.13)
  cbbM (RPA4641): Ribulose bisphosphate carboxylase (EC 4.1.1.39)
Operon ccmI-ccmE-ccmF-ccmH
  Site: CCTTTGATTCAAATCAAGTT at -157 (score 5.3)
  ccmI (RPA1919): Cytochrome c heme lyase subunit CcmI
  ccmE (RPA1920): Cytochrome c-type biogenesis protein CcmE, heme chaperone
  ccmF (RPA1921): Cytochrome c heme lyase subunit CcmF
  ccmH (RPA1922): Cytochrome c heme lyase subunit CcmH
Operon bchE
  Site: CGTTTGATCTGCGTCAACAA at -71 (score 5)
  bchE (RPA1668): Mg-protoporphyrin IX monomethyl ester oxidative cyclase (EC 1.14.13.81)
Operon irr
  Sites: TCCTTGATGCACATCAAATG at -188 (score 5.3); GATTTGACTGCGGTCAATTC at -70 (score 4.5)
  irr (RPA2339): Iron-responsive regulator Irr, Fur family
Operon COG2524
  Site: GGTTTGACCTTGATCAATTC at -161 (score 5.2)
  COG2524 (RPA4241): Predicted transcriptional regulator, contains C-terminal CBS domains
Operon hemA
  Site: GCATTGATCTTCATCAAGCC at -169 (score 5.2)
  hemA (RPA0854): 5-aminolevulinate synthase (EC 2.3.1.37)
Operon COG2187
  Site: GAATTGATCAAGGTCAAACC at -149 (score 5.2)
  COG2187 (RPA4242): Predicted kinase
Operon RPA1090
  Site: CGGTTGATCAAGATCAACTG at -72 (score 5.2)
  RPA1090: Predicted transcriptional regulator, Crp family
Operon RPA4462
  Site: CGGTTGCGCCAGATCAATGT at -107 (score 4.7)
  RPA4462: Lipocalin-related protein and Bos/Can/Equ allergen
Operon nuoA-nuoB-nouD-nuoE-nuoF-nuoG-nuoH-nuoI-nuoJ-nuoK-nuoL-nuoM-nuoN
  Site: GAGTTGATCCGCGTCAACCA at -130 (score 5)
  nuoA (RPA4264): NADH ubiquinone oxidoreductase chain A (EC 1.6.5.3)
  nuoB (RPA4263): NADH-ubiquinone oxidoreductase chain B (EC 1.6.5.3)
  nouD (RPA4262): NADH-ubiquinone oxidoreductase chain D (EC 1.6.5.3)
  nuoE (RPA4261): NADH-ubiquinone oxidoreductase chain E (EC 1.6.5.3)
  nuoF (RPA4260): NADH-ubiquinone oxidoreductase chain F (EC 1.6.5.3)
  nuoG (RPA4259): NADH-ubiquinone oxidoreductase chain G (EC 1.6.5.3)
  nuoH (RPA4258): NADH-ubiquinone oxidoreductase chain H (EC 1.6.5.3)
  nuoI (RPA4257): NADH-ubiquinone oxidoreductase chain I (EC 1.6.5.3)
  nuoJ (RPA4256): NADH-ubiquinone oxidoreductase chain J (EC 1.6.5.3)
  nuoK (RPA4255): NADH-ubiquinone oxidoreductase chain K (EC 1.6.5.3)
  nuoL (RPA4254): NADH-ubiquinone oxidoreductase chain L (EC 1.6.5.3)
  nuoM (RPA4253): NADH-ubiquinone oxidoreductase chain M (EC 1.6.5.3)
  nuoN (RPA4252): NADH-ubiquinone oxidoreductase chain N (EC 1.6.5.3)
Operon bll2758
  Site: GGATTGAGACAGATCAATCC at -92 (score 4.8)
  bll2758 (RPA4249): Predicted transcriptional regulator, two-component, OmpR family
Operon phyB1-phyB2-rphyB-COG0642
  Site: CTCTTGATCTTGCGCAAAAC at -119 (score 4.2)
  phyB1 (RPA3015): Phytochrome, two-component sensor histidine kinase (EC 2.7.3.-); Cyanobacterial phytochrome B
  phyB2 (RPA3016): Phytochrome, two-component sensor histidine kinase (EC 2.7.3.-); Cyanobacterial phytochrome B
  rphyB (RPA3017): Two-component system response regulator
  COG0642 (RPA3018): Hypothetical protein
Operon mhpA-mhpB
  Site: TATTTGACGCACGTCAAATA at -69 (score 4.9)
  mhpA (RPA1006): Protocatechuate 4,5-dioxygenase alpha chain (EC 1.13.11.8)
  mhpB (RPA1007): Protocatechuate 4,5-dioxygenase beta chain (EC 1.13.11.8)
Operon pufB-pufA
  Site: GATTTGAGCTAGAACAATGC at -451 (score 4.6)
  pufB (RPA1525): Light-harvesting LHI, beta subunit
  pufA (RPA1526): Light-harvesting LHI, alpha subunit
Operon COG3181-ligR
  Site: AGCTTGATCCGACGCATTGT at 3 (score 4)
  COG3181 (RPA4694): Conserved hypothetical protein
  ligR (RPA4695): Transcriptional regulator LigR, LysR family
Operon hbaB-hbaC-hbaD
  Site: TGCTTGACTTTGGTCATGGA at -65 (score 4.4)
  hbaB (RPA0670): 4-hydroxybenzoyl-CoA reductase, gamma subunit (EC 1.3.99.20)
  hbaC (RPA0671): 4-hydroxybenzoyl-CoA reductase, alpha subunit (EC 1.3.99.20)
  hbaD (RPA0672): 4-hydroxybenzoyl-CoA reductase, beta subunit (EC 1.3.99.20)
Operon iorA-iorB-korA-korB-korC-paaK
  Sites: GAATTGACTCAGCACAAAAG at -173 (score 4); CCGTTGACTTAGCGCAAATA at -100 (score 4.4)
  iorA (RPA1224): Indolepyruvate oxidoreductase subunit IorA (EC 1.2.7.8)
  iorB (RPA1225): Indolepyruvate oxidoreductase subunit IorB (EC 1.2.7.8) / Ferredoxin
  korA (RPA1226): 2-oxoglutarate oxidoreductase, alpha subunit (EC 1.2.7.3)
  korB (RPA1227): 2-oxoglutarate oxidoreductase, beta subunit (EC 1.2.7.3)
  korC (RPA1228): 2-oxoglutarate oxidoreductase, gamma subunit (EC 1.2.7.3)
  paaK (RPA1229): Phenylacetate-coenzyme A ligase (EC 6.2.1.30)
Operon phaC
  Site: GGCTTGAGCAAGGTCAAGCG at -235 (score 5)
  phaC (RPA4243): Polyhydroxyalkanoic acid synthase
Operon nirK-nirV
  Site: AGCTTGTGCTGGGACAAACA at -85 (score 3.9)
  nirK (RPA4145): Copper-containing nitrite reductase (EC 1.7.2.1)
  nirV (RPA4146): Nitrite reductase accessory protein NirV
Operon mtrA
  Site: TAATTGATCTCGATCAAATA at -234 (score 5.4)
  mtrA (RPA0746): Decaheme cytochrome c MtrA
Operon badD-badE-badF-badG-badA
  Site: AATTTGATCCGCATCAAATT at -120 (score 5.4)
  badD (RPA0657): Benzoyl-CoA reductase subunit BadD (EC 1.3.99.15)
  badE (RPA0658): Benzoyl-CoA reductase subunit BadE (EC 1.3.99.15)
  badF (RPA0659): Benzoyl-CoA reductase subunit BadF (EC 1.3.99.15)
  badG (RPA0660): Benzoyl-CoA reductase subunit BadG (EC 1.3.99.15)
  badA (RPA0661): Benzoate-CoA ligase (EC 6.2.1.25)
Operon RPA0260
  Site: GTTTTGATCCAGAGCAAAGA at 13 (score 5)
  RPA0260: Possible photosynthesis gene regulator, AppA/PpaA family
Operon bsr3073
  Site: CGTTTGATCCAGATCAAACT at -58 (score 5.7)
  bsr3073 (RPA1014): Conserved hypothetical protein

Biological process: Oxidative stress response; Nitrogen fixation
Effector: Oxygen
Regulator family: CRP
Regulator locus tag: RPA4250, RPA4234
Regulog: FnrN/FixK/AadR - Rhizobiales
